MNXR195850: R05420

Reaction: Maleylacetate + 2 H(+) + sulfite = 4-sulfomuconolactone + H2O
Mass and charge balanced.
Compounds:
- Maleylacetate (MNXM1363850; seedM:cpd01498), C6H4O5, charge -2, SMILES O=C([O-])/C=C\C(=O)CC(=O)[O-]
- H(+) (MNXM1; mnx:PROTON), H, charge 1, SMILES [H+]
- sulfite (MNXM726339; chebi:17359), O3S, charge -2, SMILES O=S([O-])[O-]
- 4-sulfomuconolactone (MNXM5374; chebi:20479), C6H4O7S, charge -2, SMILES O=C([O-])CC1(S(=O)(=O)[O-])C=CC(=O)O1
- H2O (WATER; mnx:WATER), H2O, charge 0, SMILES [H]O[H]
EC numbers: 3.1.1.-; 3.1.1.92 (4-sulfomuconolactone hydrolase)

The same reaction in each source database:
- ModelSEED rxn03720 (R05420; 4-sulfomuconolactone sulfohydrolase): H2O + 4-Sulfolactone = H+ + Sulfite + Maleylacetate
